HERC2P4 (Homo sapiens): relations recorded in Comparative Toxicogenomics Database

HERC2P4 is affected by Arsenic [PMID 25304211]; N,N-diethyl-m-toluamide [PMID 28991164]; Resveratrol [PMID 23557933]; fipronil [PMID 28991164]; protein kinase inhibitor [PMID 28003376]; sunitinib [PMID 31533062].